menaquinol-6 biosynthesis

Organisms with evidence: Micrococcus luteus
Source: MetaCyc

Reactions in order:
1. S-adenosyl-L-methionine + demethylmenaquinol-6 => menaquinol-6 + S-adenosyl-L-homocysteine + H+ (EC 2.1.1.163; RXN-9220)
   enzyme: S-adenosyl-L-methione--menaquinol methyltransferase [Micrococcus luteus], encoded by ubiE (O66128)

Genes (1): ubiE

Identifier: PWY-5849
Synonyms: vitamin K2 biosynthesis; MK-6 biosynthesis; menaquinone-6 biosynthesis
Pathway class: Menaquinol Biosynthesis
Part of: superpathway of menaquinol-6 biosynthesis
Expected taxonomic range: Bacteria
